# Marseillevirus putative mannosyltransferase
KEGG ortholog K26711
